Activation Sema6A
Key event 2163, AOP-Wiki

Level of organisation: Cellular
Upstream events: Activation, HIF1α
Downstream events: Activation, Dll4-Notch pathway

Part of:
- Nrf2 inhibition leading to vascular disrupting effects through activating HIF1α, Semaphorin 6A, and Dll4-Notch pathway (AOP 508, as key event)